# IRE1a-JNK signaling pathway
KEGG network element N01013, Homo sapiens
Type: Reference

Definition:
ERN1 -> TRAF2 -> MAP3K5 -> MAP2K7 -> JNK

Steps:
1) ERN1 activates TRAF2.
2) TRAF2 activates MAP3K5.
3) MAP3K5 activates MAP2K7.
4) MAP2K7 activates JNK (MAPK8, MAPK9, MAPK10).

Genes:
  ERN1; endoplasmic reticulum to nucleus signaling 1 (GeneID 2081)
  TRAF2; TNF receptor associated factor 2 (GeneID 7186)
  MAP3K5; mitogen-activated protein kinase kinase kinase 5 (GeneID 4217)
  MAP2K7; mitogen-activated protein kinase kinase 7 (GeneID 5609)
  MAPK8; mitogen-activated protein kinase 8 (GeneID 5599)
  MAPK9; mitogen-activated protein kinase 9 (GeneID 5601)
  MAPK10; mitogen-activated protein kinase 10 (GeneID 5602)

Network maps:
  Unfolded protein response (nt06534)
  Alzheimer disease (nt06460)
  Pathways of neurodegeneration (nt06466)

Pathways:
  Protein processing in endoplasmic reticulum (hsa04141)

References:
  Deldicque L. Endoplasmic reticulum stress in human skeletal muscle: any contribution to sarcopenia? Front Physiol 4:236 (2013) doi:10.3389/fphys.2013.00236
  Kim I et al. Cell death and endoplasmic reticulum stress: disease relevance and therapeutic opportunities. Nat Rev Drug Discov 7:1013-30 (2008) doi:10.1038/nrd2755
  Bell MC et al. PERK-opathies: An Endoplasmic Reticulum Stress Mechanism Underlying Neurodegeneration. Curr Alzheimer Res 13:150-63 (2016) doi:10.2174/1567205013666151218145431
  Junjappa RP et al. IRE1alpha Implications in Endoplasmic Reticulum Stress-Mediated Development and Pathogenesis of Autoimmune Diseases. Front Immunol 9:1289 (2018) doi:10.3389/fimmu.2018.01289
